Ergosterol biosynthesis in Mycosarcoma maydis (Corn smut fungus) (Ustilago maydis)

Class: Steroid metabolism

Sub-pathway: ergosterol from zymosterol
Step 2 of 5: C-8 sterol isomerase, gene ERG2, UniProt P32360, EC 5.-.-.-
  Location: Endoplasmic reticulum membrane; Single-pass membrane protein
  Function: Catalyzes the reaction which results in unsaturation at C-7 in the B ring of sterols.
